indole-3-acetate inactivation IV

Organism: Arabidopsis thaliana
Source: AraCyc PMN 17

Reactions in order:
1. (indol-3-yl)acetate + H2O + an oxidized electron acceptor => 2-oxoindole-3-acetate + a reduced electron acceptor (RXN-3181)
   no enzyme is linked to this step in the database
2. (indol-3-yl)acetate + L-aspartate + ATP => H+ + (indol-3-yl)acetyl-L-aspartate + AMP + pyrophosphate (EC 6.3; RXN-2946)
   enzyme: enzyme, encoded by AT5G13350, AT2G14960, AT5G13380, AT5G13360, AT2G47750, AT5G13370
   enzyme: indole-3-acetyl-aspartate synthetase, encoded by AT2G23170; evidence: PMID 15659623. Note: By conjugating amino acids to the potent phytohormone, indole-3-acetic acid (IAA), this enzyme helps to reduce the level of free auxin available in cells. GH3.2 can use a wide variety of amino acids as substrates and it can also act on indole-3-butyric acid in vitro, but the exact reactions catalyzed by this enzyme in vivo remain unknown [PMID 15659623].
   enzyme: indole-3-acetyl-aspartate synthetase, encoded by AT1G28130; evidence: PMID 15659623. Note: By conjugating amino acids to the potent phytohormone, indole-3-acetic acid (IAA), this enzyme helps to reduce the level of free auxin available in cells. GH3.17 can use a wide variety of amino acids as substrates in vitro, but the exact reactions catalyzed by this enzyme in vivo remain unknown [PMID 15659623].
   enzyme: indole-3-acetyl-asparate synthetase, encoded by AT4G37390; evidence: PMID 15659623. Note: By conjugating amino acids to the potent phytohormone, indole-3-acetic acid (IAA), this enzyme helps to reduce the level of free auxin available in cells. GH3.2 can use a wide variety of amino acids as substrates and it can also act on indole-3-butyric acid in vitro, but the exact reactions catalyzed by this enzyme in vivo remain unknown [PMID 15659623].
   enzyme: indole-3-acetyl-aspartate synthetase, encoded by AT4G27260; evidence: PMID 15659623. Note: By conjugating amino acids to the potent phytohormone, indole-3-acetic acid (IAA), this enzyme helps to reduce the level of free auxin available in cells. GH3.5 can use a wide variety of amino acids as substrates and it can also act on indole-3-butyric acid in vitro, but the exact reactions catalyzed by this enzyme in vivo remain unknown [PMID 15659623].
   enzyme: indole-3-acetyl-aspartate synthetase, encoded by AT5G54510; evidence: PMID 15659623. Note: By conjugating amino acids to the potent phytohormone, indole-3-acetic acid (IAA), this enzyme helps to reduce the level of free auxin available in cells. GH3.6 can use a wide variety of amino acids as substrates and it can also act on indole-3-butyric acid in vitro, but the exact reactions catalyzed by this enzyme in vivo remain unknown [PMID 15659623].
   enzyme: indole-3-acetyl-aspatate synthetase, encoded by AT1G59500; evidence: PMID 15659623. Note: By conjugating amino acids to the potent phytohormone, indole-3-acetic acid (IAA), this enzyme helps to reduce the level of free auxin available in cells. GH3.4 can use a wide variety of amino acids as substrates and it can also act on indole-3-butyric acid in vitro, but the exact reactions catalyzed by this enzyme in vivo remain unknown [PMID 15659623].
3. (indol-3-yl)acetyl-L-aspartate => (2-oxindol-3-yl)acetyl-L-aspartate (RXN-3184)
   no enzyme is linked to this step in the database
4. a glucosylated D-glucose acceptor + 2-oxoindole-3-acetate => a non glucosylated D-glucose acceptor + 1-(2-oxindole-3-acetyl)-β-D-glucose (EC 2.4.1; RXN-9088)
   no enzyme is linked to this step in the database
   follows step 1

Genes (12): AT5G13350, GH3.1, GH3.3, AT5G13380, GH3.17, AT5G13360, BRU6, WES1, DFL1, GH3.4, GH3.9, AT5G13370

Identifier: PWY-2021
Pathway class: Indole-3-acetate Inactivation
References: PMID 9733548, 12175022, 17548096, 15749753

Summary:
General Background The plant hormone (indol-3-yl)acetate (IAA) can be inactivated via multiple mechanisms A common mechanism involves in non-decarboxylative oxidation. Zea mays readily oxidizes free IAA (indole-3-acetate inactivation I) whereas Populus tremula x Populus tremuloides (hybrid aspen) oxidizes (indol-3-yl)acetyl-L-aspartate (IAA-asp) (indole-3-acetate inactivation II). Arabidopsis thaliana oxidizes both free IAA and IAA-asp (indole-3-acetate inactivation IV). Other inactivation mechanisms involve direct glycosylation (indole-3-acetate inactivation IX), hydroxylation followed by O-glucosylation (indole-3-acetate inactivation III, indole-3-acetate inactivation VII), N-glucosylation (indole-3-acetate inactivation VI), and conjugation with different amino acids (indole-3-acetate inactivation VIII), which could be followed by further hydroxylation (indole-3-acetate inactivation V). IAA (indole-3-acetic acid), one of the most common active forms of the phytohormone auxin, is often present in conjugated forms. Free IAA is involved in regulating many aspects of plant growth from embryogenesis to root and shoot development and reproduction. Meanwhile, conjugated forms of auxin play varied roles: some still have biological activity, others serve as inactive storage forms, and some appear to be permanently inactivated [PMID 15749753]. About This Pathway Several steps in the inactivation pathway in Arabidopsis thaliana have been proposed based on in vivo feeding experiments performed with plants during vegetative growth. The low IAA concentrations (0.5 uM) used in the initial feeding experiments are near the endogenous level [PMID 9733548]. At 0.5 uM most of the fed IAA enters the 2-oxoindole-3-acetate branch. The final compound in this branch was originally identified as a 2-oxindole-3-acetyl-hexose [PMID 9733548]. Subsequent analyses demonstrate the existence of 1-(2-oxindole-3-acetyl)-β-D-glucose in untreated Arabidopsis thaliana seedlings [PMID 17548096]. Feeding studies with radiolabeled 2-oxoindole-3-acetate confirmed that this compound can be glucosylated in vivo, and no other hexoses were found to be attached [PMID 17548096]. Interestingly, radiolabeled N-β-D-glucosyl-(indol-3-yl)acetate can also be incorporated into 1-(2-oxindole-3-acetyl)-β-D-glucose, but there is evidence that the radiolabeled IAA-glucose can be deglucosylated to radiolabeled IAA in these experiements, and can then proceed down the normal 2-oxoindole-3-acetate branch of the pathway. A radiolabeled glucose moeity will be required to ascertain if N-β-D-glucosyl-(indol-3-yl)acetate can be directly oxidized in Arabidopsis thaliana. At higher auxin concentrations (5 uM), there is a marked induction of the (indol-3-yl)acetyl-L-aspartate branch indicating differential regulation of the pathway at different auxin levels [PMID 9733548]. Further oxidation of (indol-3-yl)acetyl-L-aspartate is only detected when very high levels of IAA are fed to the plants [PMID 9733548]. No enzyme or gene information is available for the pathway.
